Fatty acid metabolism in Uncultured marine euryarchaeote

Class: Lipid metabolism

Member: Long-chain alcohol oxidase, UniProt A0A075HNX4, EC 1.1.3.20
  a long-chain primary fatty alcohol + O2 = a long-chain fatty aldehyde + H2O2 [RHEA:22756] PMID:34709726
  dodecan-1-ol + O2 = dodecanal + H2O2 [RHEA:69484] PMID:34709726
  tetradecan-1-ol + O2 = tetradecanal + H2O2 [RHEA:69488] PMID:34709726
  octan-1-ol + O2 = octanal + H2O2 [RHEA:69492] PMID:34709726
  decan-1-ol + O2 = decanal + H2O2 [RHEA:69496] PMID:34709726
  Cofactors: FAD
  Location: Cell membrane; Single-pass membrane protein
  Function: In vitro catalyzes the oxidation of a range of fatty alcohols having a carbon chain length of six and above, with a reduction of O2 to H2O2. Shows the highest activity with 1-dodecanol. Is likely involved in lipid metabolism.
  Evidence for the pathway: curator inference (PMID:34709726)
